Pathway: polypeptide chain elongation
Organism: Phytoplasma australiense

Class: Protein biosynthesis

Member: Elongation factor P, gene efp (PA0637), UniProt B1VAJ8
  Location: Cytoplasm
  Function: Involved in peptide bond synthesis. Stimulates efficient translation and peptide-bond synthesis on native or reconstituted 70S ribosomes in vitro. Probably functions indirectly by altering the affinity of the ribosome for aminoacyl-tRNA, thus increasing their reactivity as acceptors for peptidyl transferase.
  Evidence for the pathway: by sequence model
